Enzyme: L-aminoadipate-semialdehyde dehydrogenase
EC 1.2.1.31
Class: Oxidoreductases > Acting on the aldehyde or oxo group of donors > With NAD+ or NADP+ as acceptor
Systematic name: (S)-2-amino-6-oxohexanoate:NAD(P)+ 6-oxidoreductase
Also called: aminoadipate semialdehyde dehydrogenase; 2-aminoadipate semialdehyde dehydrogenase; alpha-aminoadipate-semialdehyde dehydrogenase; alpha-aminoadipate reductase; 2-aminoadipic semialdehyde dehydrogenase; L-alpha-aminoadipate delta-semialdehyde oxidoreductase; L-alpha-aminoadipate delta-semialdehyde:NAD+ oxidoreductase; L-alpha-aminoadipate delta-semialdehyde:nicotinamide adenine dinucleotide oxidoreductase; L-2-aminoadipate 6-semialdehyde:NAD(P)+ 6-oxidoreductase

## Reaction
- (S)-2-amino-6-oxohexanoate + NAD(P)+ + H2O = L-2-aminoadipate + NAD(P)H + H+ (overall reaction)
- (1a) (S)-2-amino-6-oxohexanoate = (S)-2,3,4,5-tetrahydropyridine-2-carboxylate + H2O (spontaneous)
- (1b) (S)-2,3,4,5-tetrahydropyridine-2-carboxylate + NAD(P)+ + 2 H2O = L-2-aminoadipate + NAD(P)H + H+

## Reactions in KEGG
- L-2-Aminoadipate 6-semialdehyde + NAD+ + H2O <=> L-2-Aminoadipate + NADH + H+ (R03102)
- L-2-Aminoadipate 6-semialdehyde + NADP+ + H2O <=> L-2-Aminoadipate + NADPH + H+ (R03103)
- (S)-2,3,4,5-Tetrahydropyridine-2-carboxylate + H2O <=> L-2-Aminoadipate 6-semialdehyde (R02317)
- (S)-2,3,4,5-Tetrahydropyridine-2-carboxylate + NAD+ + 2 H2O <=> L-2-Aminoadipate + NADH + H+ (R11231)
- (S)-2,3,4,5-Tetrahydropyridine-2-carboxylate + NADP+ + 2 H2O <=> L-2-Aminoadipate + NADPH + H+ (R11232)

## Substrates
- (S)-2-amino-6-oxohexanoate; NAD+; NADP+; H2O; (S)-2,3,4,5-tetrahydropyridine-2-carboxylate

## Products
- L-2-aminoadipate; NADH; NADPH; H+; (S)-2,3,4,5-tetrahydropyridine-2-carboxylate; H2O

## Pathways
- Lysine degradation (map00310)
- Metabolic pathways (map01100)
- Biosynthesis of secondary metabolites (map01110)
- Microbial metabolism in diverse environments (map01120)

## Comment
- (S)-2-amino-6-oxohexanoate undergoes a spontaneous dehydration forming the cyclic (S)-2,3,4,5-tetrahydropyridine-2-carboxylate, which serves as a substrate for the hydrogenation reaction.

## Orthologs
- aldehyde dehydrogenase family 7 member A1 (ALDH7A1, K14085): human ALDH7A1; Arabidopsis ALDH7B4

## History
- EC 1.2.1.31 created 1972, modified 2011

## References
- Calvert AF and Rodwell VW. Metabolism of pipecolic acid in a Pseudomonas species. 3. L-alpha-aminoadipate delta-semialdehyde:nicotinamide adenine dinucleotide oxidoreductase. J Biol Chem 241:409-14 (1966) PMID:4285660
- Rodwell VW. Delta1-piperideine-6-carboxylic acid and alpha-aminoadipic acid delta-semialdehyde. Method Enzymol 17B:188-199 (1971)
- de La Fuente JL et al. Delta-1-piperideine-6-carboxylate dehydrogenase, a new enzyme that forms alpha-aminoadipate in Streptomyces clavuligerus and other cephamycin C-producing  actinomycetes. Biochem J 327 ( Pt 1):59-64 (1997) PMID:9355735
- Fujii T et al. Cloning and characterization of pcd encoding delta'-piperideine-6-carboxylate dehydrogenase from flavobacterium lutescens IFO3084. J Biochem 128:975-82 (2000) PMID:11098140
